Regulation of retinal gliogenesis enabled by jag2b Drer
GO-CAM causal activity model. Organism: Danio rerio.

Activities:
1. activity of jag2b [mutant phenotype: PMID 36047082]
   is causally upstream of or within regulation of gliogenesis [mutant phenotype: PMID 36047082]

Gene products: jag2b